2-p-Tolyl-5,6,7,8-tetrahydrobenzo[d]imidazo[2,1-b]thiazole
KEGG compound C11571

[Properties]
* Formula: C16H16N2S
* Exact mass: 268.1034
* Mol weight: 268.38

[Cross-references]
* PubChem: 13736
* ChEBI: 1284
* NIKKAJI: J1.650.566H
